Novel methylated cation channel TRPM4 inhibited colorectal cancer metastasis through Ca2+/Calpain-mediated proteolysis of FAK and suppression of PI3K/Akt/mTOR signaling pathway
A novel methylated cation channel TRPM4 inhibited colorectal cancer metastasis through Ca2+/Calpain-mediated proteolysis of FAK and suppression of PI3K/Akt/mTOR signaling pathway. Chan Wang, et al. Int J Biol Sci. 2022;18(14):5575-5590. PMC9461655, F9

Diagram showing the mechanisms that TRPM4 expression inhibits CRC metastasis through Ca2+-calpain activation and PI3K/Akt/mTOR signaling pathway suppression.

Text mining of the figure suggests these Homo sapiens genes: TRPM4, ORAI1, STIM1, MMP9, MMP2, MTOR, CDH1
Text mining of the figure suggests these Mus musculus genes: Trpm4, Orai1, Stim1, Mmp9, Mmp2, Mtor, Cdh1
